Pathway figure: Action for AICAR in human leukemia ALL cells
Paper: Cytotoxic effect of 5-aminoimidazole-4-carboxamide-1-β-4-ribofuranoside (AICAR) on childhood acute lymphoblastic leukemia (ALL) cells: implication for targeted therapy. Tapas K Sengupta, et al. Mol Cancer. 2007;6:46-46. PMC1948012, F10
Automatic matches of the figure's words to Homo sapiens gene names (unchecked): PTEN, PDK1, TSC2, TSC1, RHEB, MTOR

Caption: Proposed mechanism of action for AICAR in human leukemia ALL cells. After crossing the cell membrane, AICAR is metabolized by the adenosine kinase (AK) to its active mono-phosphorylated form ZMP (AMP analogue) which activates AMPK. The activated AMPK will signal to multiple downstream targets impinging on cell growth, cell proliferation, and cell survival. In ALL cells, induction of AMPK by AICAR increases the levels of p53, the cdk inhibitor p27, and the p38-MAPK leading to inhibition of cell proliferation, cell arrest in G1-phase, and apoptosis. In addition, P-AMPK activates TSC2 reducing the level of mTOR, an important regulatory factor of the PI3K/Akt pathway necessary for cell proliferation [24]. As a cell survival mechanism, the level of Akt is increased to overcome the reduction in mTOR attempting to restore or promote cell growth. AICAR, 5-Aminoimidazole-4-Carboxamide-1-β-4-Ribofuranoside; AK, adenosine kinase; AMPK, AMP activated protein kinase; PI3K, phosphatidylinositol 3-kinase; Akt, proteinase kinase B; TSC, tuberous sclerosis complex; mTOR, mammalian target of rapamycin; MAPK, mitogen-activated protein kinase.
